A pathway curated in 10 organisms.

Sub-pathway: L-ascorbate from UDP-alpha-D-glucuronate
Step 3 of 4:
- Regucalcin (EC 3.1.1.17), 9 proteins: D-glucono-1,5-lactone + H2O = D-gluconate + H(+)
Step 4 of 4:
- L-gulonolactone oxidase (EC 1.1.3.8), 5 proteins: L-gulono-1,4-lactone + O2 = L-ascorbate + H2O2 + H(+)

Pathway: L-ascorbate biosynthesis via UDP-alpha-D-glucuronate pathway (cofactor biosynthesis).
